Tramiprosate (USAN)
KEGG drug D06202
Also called: 3-Amino-1-propanesulfonic acid; 3APS

## Properties
Formula: C3H9NO3S
Exact mass: 139.0303
Mol weight: 139.18

## Efficacy
Dementia therapeutic agent

## Targets
Amyloid beta

## Comment
Treatment of mild-to-moderate Alzheimer's disease, treatment of cerebral amyloid angiopathy
Same as: C03349

## Cross-references
CAS: 3687-18-1
PubChem: 47207860
ChEBI: 1457
PDB-CCD: A20[PDBj]
LigandBox: D06202
NIKKAJI: J205.597J
